MNXR157690: Galactolipid galactosyltransferase(18:1(9Z)/16:2(9Z,12Z))

Reaction: 1,2-Diacyl-sn-glycerol(14:0/16:1(9Z)) (MNXM1091499) + Digalactosyl-diacylglycerol(18:1(9Z)/16:2(9Z,12Z)) (MNXM1092841) = 1,2-Diacyl-3-O-galactosyl-sn-glycerol(14:0/16:1(9Z)) (MNXM1093363) + 1,2-Diacyl-3-O-galactosyl-sn-glycerol(18:1(9Z)/16:2(9Z,12Z)) (MNXM1093374)
Not balanced or not checked.
Compounds:
- 1,2-Diacyl-sn-glycerol(14:0/16:1(9Z)) (MNXM1091499; biggM:12dgr1401619Z)
- Digalactosyl-diacylglycerol(18:1(9Z)/16:2(9Z,12Z)) (MNXM1092841; biggM:dgdg1819Z162n4)
- 1,2-Diacyl-3-O-galactosyl-sn-glycerol(14:0/16:1(9Z)) (MNXM1093363; biggM:mgdg1401619Z)
- 1,2-Diacyl-3-O-galactosyl-sn-glycerol(18:1(9Z)/16:2(9Z,12Z)) (MNXM1093374; biggM:mgdg1819Z162n4)

The same reaction in each source database:
- BiGG GGGT_OLE_HDDE_2_h (Galactolipid galactosyltransferase(18:1(9Z)/16:2(9Z,12Z))): 1,2-Diacyl-sn-glycerol(14:0/16:1(9Z)) + Digalactosyl-diacylglycerol(18:1(9Z)/16:2(9Z,12Z)) = 1,2-Diacyl-3-O-galactosyl-sn-glycerol(14:0/16:1(9Z)) + 1,2-Diacyl-3-O-galactosyl-sn-glycerol(18:1(9Z)/16:2(9Z,12Z))
